MNXR135672: reaction in the MetaNetX namespace

Reaction: Dihydrozeatin riboside monophosphate (MNXM6250) = trans-Zeatin riboside monoiphosphate (MNXM7819)
Not balanced or not checked.
Compounds:
- Dihydrozeatin riboside monophosphate (MNXM6250; chebi:80496), C15H24N5O8P, charge 0, SMILES CC(CO)CCNC1=NC=NC2=C1N=CN2[C@@H]1O[C@H](COP(=O)(O)O)[C@@H](O)[C@H]1O
- trans-Zeatin riboside monoiphosphate (MNXM7819; seedM:cpd15135)

The same reaction in each source database:
- ModelSEED rxn07854: H+ + trans-Zeatin riboside monoiphosphate = Dihydrozeatin riboside monophosphate
